# PsrA regulon

Organism: Vibrio cholerae O1 biovar eltor str. N16961
Source: RegPrecise 3
Regulator type: Transcription factor
Regulation mode: repressor
Size: 9 genes in 6 operons
Method: comparative genomics reconstruction; positions are relative to the first gene's start codon

Regulated operons:
Operon fadH
  Site: ATGTAAACACTTGTTTGATT at -81 (score 5.6)
  fadH (VC1993): 2,4-dienoyl-CoA reductase [NADPH] (EC 1.3.1.34)
Operon fadB-fadA
  Site: TGTTAAACACTTGTTTAAAA at -136 (score 5.5)
  fadB (VC2758): Enoyl-CoA hydratase (EC 4.2.1.17) / Delta(3)-cis-delta(2)-trans-enoyl-CoA isomerase (EC 5.3.3.8) / 3-hydroxyacyl-CoA dehydrogenase (EC 1.1.1.35) / 3-hydroxybutyryl-CoA epimerase (EC 5.1.2.3)
  fadA (VC2759): 3-ketoacyl-CoA thiolase (EC 2.3.1.16) @ Acetyl-CoA acetyltransferase (EC 2.3.1.9)
Operon fadI-fadJ
  Site: ATTtAAACggcTGTTTGAtT at 69 (score 5.7)
  fadI (VC1046): 3-ketoacyl-CoA thiolase (EC 2.3.1.16) @ Acetyl-CoA acetyltransferase (EC 2.3.1.9)
  fadJ (VC1047): Enoyl-CoA hydratase (EC 4.2.1.17) / Delta(3)-cis-delta(2)-trans-enoyl-CoA isomerase (EC 5.3.3.8) / 3-hydroxyacyl-CoA dehydrogenase (EC 1.1.1.35) / 3-hydroxybutyryl-CoA epimerase (EC 5.1.2.3)
Operon psrA-fadE
  Site: TTTCAAACAGTTGTTTGATA at 16 (score 5.5)
  psrA (VC1741): Predicted transcriptional regulator for fatty acid degradation PsrA, TetR family
  fadE (VC1740): Acyl-CoA dehydrogenase, short-chain specific (EC 1.3.99.2)
Operon mdh
  Site: ATTTAAACACTTGTTTAAGT at -299 (score 5.7)
  mdh (VC0734): Malate synthase (EC 2.3.3.9)
Operon fadD
  Site: ATTTAAACAAGTGTTTGAGA at -130 (score 5.6)
  fadD (VC1985): Long-chain-fatty-acid--CoA ligase (EC 6.2.1.3)

Biological process: Fatty acid degradation
Effector: Oleate
Regulator family: TetR
Regulator locus tag: VC1741
Regulog: PsrA - Vibrionales
